A pathway in Rattus norvegicus.

How the pathway is wired (the order is not curated; it follows the arrows of the diagram):
1. Ethanol => acetaldehyde + ROS (catalysed by Cyp2e1 (itself inhibited by siRNA (Diallyl sulfide)))
2. Promoter (Sp1, Cyp2e1) -> Cyp2e1
3. Cyp2e1 -> ROS
4. ROS -> Protein kinase C (Prkcb) (inhibited by Vitamin C)
5. ROS -> (Map2k2, Map2k1) (dashed line)
6. Protein kinase C (Prkcb) -> Mapk8 (inhibited by PKCζ siRNA; PPSI (Staurosporine))
7. Mapk8 -> Sp1 {P} (inhibited by SP600125)
8. Sp1 {P} -> Sp1 [nucleus]
9. (Map2k2, Map2k1) -> Nfe2l2 (inhibited by U0126; dashed line)
10. Nfe2l2 -> ARE (Maff, Mafg, Mafk, Nfe2l2)

Also drawn, without a connecting line: Acetaminophen; NAPQI; Enflurane; Isoflurane; Trifluoroacetic acid; Halothane; Fluoride; Sevoflurane; Methoxyflurane; Chlorzoxazone; 6-Hydroxychlorzoxazone

Members (10): Mapk8, Cyp2e1, Sp1, Map2k2, Maff, Mafg, Prkcb, Map2k1, Mafk, Nfe2l2

Compounds: Staurosporine, Fluoride, Enflurane, acetaldehyde, Ethanol, Halothane, Vitamin C, Diallyl sulfide, Sevoflurane, 6-Hydroxychlorzoxazone, Isoflurane, NAPQI, Methoxyflurane, Acetaminophen, Chlorzoxazone, U0126, Trifluoroacetic acid

This is the pathway: Ethanol metabolism resulting in production of ROS by CYP2E1
Rattus norvegicus pathway, WikiPathways WP4268
Classified as: ethanol oxidation pathway

Metabolism of Ethanol resulting in production of ROS by CYP2E1.
Also includes a list of other CYP2E1 substrates and their metabolite outcomes. This pathway is also available for human and mouse.

Diagram labels: Stressors converted by CYP2E1; Substrate; Outcome metabolite; 2-Difluoromethoxy-2,2 -difluoroacetic acid; Nucleus
References:
- Jin M et al. (2013) Regulation of cytochrome P450 2e1 expression by ethanol: role of oxidative stress-mediated pkc/jnk/sp1 pathway. Cell Death Dis. PMID 23519123